D-Ribose 1-phosphate = D-Ribose 5-phosphate ( Pentose phosphate cycle )

Organism: Homo sapiens
Source: INOH (Pathway Commons 12) MI0030384

Steps:

Reaction 1: Isomerization
D-Ribose 5-phosphate <=> D-Ribose 1-phosphate
Compartment: cell
Catalysed by: PGM1
Follows, from another pathway: ATP + D-Ribose 5-phosphate = AMP + D-5-Phospho-ribosyl 1-diphosphate ( Pentose phosphate cycle ); D-Ribose 5-phosphate = D-Ribulose 5-phosphate ( Pentose phosphate cycle ); D-Sedoheptulose 7-phosphate + D-Glyceraldehyde 3-phosphate = D-Ribose 5-phosphate + D-Xylulose 5-phosphate ( Pentose phosphate cycle )

Members (1): PGM1